A microbial biotransformation rule
Phosphorofluoridate derivative -> Phosphate derivative
Thiophosphate derivative -> Phosphate derivative + Thiol
Cyanophosphate derivative -> Phosphate derivative + cyanide
Aerobic Likelihood: Neutral
EAWAG-BBD Reaction(s):
- S-(Diethylsuccinyl)-phosphorothioate (CCOC(=O)CC(SP([O-])([O-])=O)C(=O)OCC) + H2O => Phosphate ([O-]P([O-])([O-])=O) + Diethyl 2-mercaptosuccinate (CCOC(=O)CC(S)C(=O)OCC); catalysed by aryldialkylphosphatase (EC 3.1.8.1); reference: Abo-Amer AE. Acta Microbiol Immunol Hung (2007) 54(3): 261-77.
- O,S-Dimethyl hydrogen phosphorothioate (COP([O-])(=O)SC) + H2O => Methanethiol (CS) + Methylphosphate (COP([O-])([O-])=O); catalysed by O,S-dimethyl hydrogen phosphorothioate esterase (EC 3.1.8.-); reference: Wang L, Wen Y, Guo X, Wang G, Li S, Jiang J. Biodegradation (2010) 21(4): 513-23.
- S-Methyl dihydrogen phosphorothioate (CSP([O-])([O-])=O) + H2O => Phosphate ([O-]P([O-])([O-])=O) + Methanethiol (CS); catalysed by S-methyl dihydrogen phosphorothioate esterase (EC 3.1.8.-); reference: Wang L, Wen Y, Guo X, Wang G, Li S, Jiang J. Biodegradation (2010) 21(4): 513-23.
Comments:
Based on Singh & Walker, 2006 and Lai et al., 1995.
Similarities:
bt0022: Halomethyl derivative --> 1-Methylalcohol derivative
Enzymes whose known reactions match this rule in silico (enviLink): dimethyldithiophosphate oxidoreductase (EC 1.14.-.-); O,S-dimethyl hydrogen phosphorothioate esterase (EC 3.1.8.-); aryldialkylphosphatase (EC 3.1.8.1); diisopropyl-fluorophosphatase (EC 3.1.8.2).

Rule bt0432: Phosphonofluoridate derivative -> Phosphonate derivative.